a cis-delta7-C26:1-[acp] (cpd28465) in ModelSEED biochemistry

formula C40H74N3O9PR2S, charge 0; SMILES *[NH2+][C@@H](COP(=O)([O-])OCC(C)(C)[C@@H](O)C(=O)NCCC(=O)NCCSC(=O)CCCCC/C=C\CCCCCCCCCCCCCCCCCC)C(*)=O

Synonyms: a (7Z)-hexacos-7-enoyl-[acp]; cis-delta7-cerotoyl-ACPs

MetaCyc cis-delta7-cerotoyl-ACPs

Formed in:
- NADH + H+ + a trans-delta2-cis-delta7-C26:2-[acp] <=> NAD + a cis-delta7-C26:1-[acp] (rxn26640, EC 1.3.1.10)
Consumed in:
- Malonyl-acyl-carrierprotein- + a cis-delta7-C26:1-[acp] <=> CO2 + Holo-ACP-Synthases + a cis-delta9-3-oxo-C28:1-[acp] (rxn26591, EC 2.3.1.41)
- Malonyl-acyl-carrierprotein- + a cis-delta7-C26:1-[acp] <=> CO2 + ACP + a cis-delta9-3-oxo-C28:1-[acp] (rxn41675)